Pathway figure: Circulating Levels of MiRNAs From 320 Family in Subjects With Lipodystrophy: Disclosing Novel Signatures of the Disease
Paper: Circulating Levels of MiRNAs From 320 Family in Subjects With Lipodystrophy: Disclosing Novel Signatures of the Disease. Alessia Dattilo, et al. Front Endocrinol (Lausanne). 2022;13:866679. PMC9207177, F4

Caption: Gene ontology and pathway analysis. (A) Visualization of enriched GO terms for a ranked list of 320 miRNA targets (from the publicly available platform GOrilla). The white to red scale indicates progressively increased significance of the enrichment. (B) Graphical representation of the network generated by the proteins included in the enriched GO terms (elaborated using IPA, Qiagen, Hilden, Germany).
